Signaling pathways in the homologous up-regulation of the mouse GnRHR promoter by GnRH in gonadotrope and non-gonadotrope cells
Mechanisms underlying the tissue-specific and regulated activity of the Gnrhr promoter in mammals. Anne-Laure Schang, et al. Front Endocrinol (Lausanne). 2012;3:162. PMC3521148, F4

Signaling pathways in the homologous up-regulation of the mouse GnRHR promoter by GnRH in gonadotrope and non-gonadotrope cells. In αT3−1 cells, GnRH-induced activation of the PKC-dependent pathway stimulates promoter activity through the MAP kinase signaling pathway, involving ERK1 and ERK2. Receptor-independent activation of the PKA-dependent pathway inhibits GnRH-stimulated promoter activity. In GGH3 cells, GnRH induces the simultaneous activation of the PKC and PKA-dependent pathways for stimulating promoter activity. Constitutive activation of the MAP kinase signaling pathway, involving ERK1 and ERK2, inhibits basal and GnRH-stimulated promoter activity. The three elements, SURG−1, SURG−2, and CRE therefore participate in GnRH up-regulation in both αT3−1 and GGH3 cells. In αT3−1 cells, the positive involvement of SURG−1 and SURG−2 have been demonstrated whereas that of the CRE element is only suspected to be inhibitory. In GGH3 cells, the CRE element is required for promoter stimulation and appears as the ultimate target of the PKA-dependent pathway. AP1, also referred to as SURG−2 is only potentially involved essentially because GnRH also activates the PKC-dependent signaling pathway in these cells.
